FBP1 (Homo sapiens): relations recorded in KEGG
These relations were computed from reaction records, so a cited paper may support only one of the underlying steps.

FBP1 catalyses a step that follows the step catalysed by AACS; AARS2; ADPRM; AK3; CARNS1; CARS2; DARS1; ENTPD3; FARSA; FHIT; GARS1; HARS2; IARS1; IARS2; KARS1; LARS2; MARS1; NARS1; NUDT12; NUDT2; NUDT5; NUDT9; PARS2; PDE10A; PDE11A.
FBP1 catalyses a step that follows the step catalysed by PDE1A; PDE1B; PDE1C; PDE2A; PDE3A; PDE3B; PDE4A; PDE4B; PDE4C; PDE4D; PDE5A; PDE6A; PDE6B; PDE6C; PDE6D; PDE6G; PDE6H; PDE7A; PDE7B; PDE8A; PDE8B; PDE9A; RARS1; RARS2; SARS1.
FBP1 catalyses a step that follows the step catalysed by SARS2; TARS2; VARS1; WARS2; YARS2.
FBP1 catalyses a step that precedes the step catalysed by CARNS1.